Pathway: tricarboxylic acid cycle
Organism: Klebsiella pneumoniae

Class: Carbohydrate metabolism

Sub-pathway: oxaloacetate from (S)-malate (quinone route)
Step 1 of 1: Probable malate:quinone oxidoreductase, gene mqo, UniProt O32719, EC 1.1.5.4
  (S)-malate + a quinone = a quinol + oxaloacetate [RHEA:46012]
  Cofactors: FAD
